Reaction: hexadecanoate (MNXM108) + phosphoethanolamine (MNXM187) + H(+) (MNXM1) = sphing-4-enine 1-phosphate (MNXM1104091) + H2O (WATER)
Mass and charge balanced.
Compounds:
- hexadecanoate (MNXM108; chebi:7896), C16H31O2, charge -1, SMILES CCCCCCCCCCCCCCCC(=O)[O-]
- phosphoethanolamine (MNXM187; chebi:58190), C2H7NO4P, charge -1, SMILES [NH3+]CCOP(=O)([O-])[O-]
- H(+) (MNXM1; mnx:PROTON), H, charge 1, SMILES [H+]
- sphing-4-enine 1-phosphate (MNXM1104091; chebi:60119), C18H37NO5P, charge -1, SMILES CCCCCCCCCCCCC/C=C/[C@@H](O)[C@@H]([NH3+])COP(=O)([O-])[O-]
- H2O (WATER; mnx:WATER), H2O, charge 0, SMILES [H]O[H]

The same reaction in each source database:
- BiGG: H+ + Ethanolamine phosphate C2H7NO4P + Hexadecanoate (n-C16:0) = H2O H2O + Sphingosine 1-phosphate
- VMH: Water + sphingosine 1-phosphate(1-) => h + O-phosphonatoethanaminium(1-) + Hexadecanoate (n-C16:0)

Names: Sphingosine-1-phosphate lyase

Source identifiers: BiGG SGPL12r, VMH SGPL12r
MetaNetX MNXR104366
